phosphatidylcholine phosphatidohydrolase
KEGG reaction R01310

## Equation
Phosphatidylcholine + H2O <=> Phosphatidate + Choline

## Compounds
- H2O (C00001, H2O)
- Choline (C00114, C5H14NO)
- Phosphatidylcholine (C00157, C10H18NO8PR2)
- Phosphatidate (C00416, C5H7O8PR2)

## Substrate-product pairs
- Choline / Phosphatidylcholine (RC00017)
- Phosphatidylcholine / Phosphatidate (RC00425)

## Pathways
- Glycerophospholipid metabolism (map00564)
- Metabolic pathways (map01100)
- Biosynthesis of secondary metabolites (map01110)

## Enzymes
- phospholipase D (EC 3.1.4.4)

## Orthologs
- phospholipase D1/2 (PLD1_2, K01115): human PLD1, PLD2; budding yeast SPO14; Arabidopsis PLDALPHA2, PLDEPSILON, PLDBETA1, PLDP2, PLDALPHA1, PLDP1, PLDBETA2, PLDGAMMA2, PLDGAMMA3, PLDGAMMA1, PLDDELTA, PLDALPHA3
- phospholipase D3/4 (PLD3_4, K16860): human PLD4, PLD3
- phospholipase D (pld, K17717)

## Cross-references
- RHEA: 14448
